MNXR110216: (1S,2S,4R)-menth-8-ene-1,2-diol:NAD+ 2-oxidoreductase

Reaction: NADH (MNXM10) + H(+) (MNXM1) + (1S,4R)-1-hydroxylimonen-2-one (MNXM733087) = (1S,2S,4R)-limonene-1,2-diol (MNXM732006) + NAD(+) (MNXM8)
Mass and charge balanced.
Compounds:
- NADH (MNXM10; chebi:57945), C21H27N7O14P2, charge -2, SMILES NC(=O)C1=CN([C@@H]2O[C@H](COP(=O)([O-])OP(=O)([O-])OC[C@H]3O[C@@H](N4C=NC5=C4N=CN=C5N)[C@H](O)[C@@H]3O)[C@@H](O)[C@H]2O)C=CC1
- H(+) (MNXM1; mnx:PROTON), H, charge 1, SMILES [H+]
- (1S,4R)-1-hydroxylimonen-2-one (MNXM733087; chebi:38249), C10H16O2, charge 0, SMILES C=C(C)[C@@H]1CC[C@](C)(O)C(=O)C1
- (1S,2S,4R)-limonene-1,2-diol (MNXM732006; chebi:18515), C10H18O2, charge 0, SMILES C=C(C)[C@@H]1CC[C@](C)(O)[C@@H](O)C1
- NAD(+) (MNXM8; chebi:57540), C21H26N7O14P2, charge -1, SMILES NC(=O)C1=CC=C[N+]([C@@H]2O[C@H](COP(=O)([O-])OP(=O)([O-])OC[C@H]3O[C@@H](N4C=NC5=C4N=CN=C5N)[C@H](O)[C@@H]3O)[C@@H](O)[C@H]2O)=C1
EC numbers: 1.1.1.297 (limonene-1,2-diol dehydrogenase)

The same reaction in each source database:
- KEGG R06399 ((1S,2S,4R)-menth-8-ene-1,2-diol:NAD+ 2-oxidoreductase): Limonene-1,2-diol + NAD+ <=> (1S,4R)-1-Hydroxy-2-oxolimonene + NADH + H+
- MetaCyc RXN-9949: (1S,2S,4R)-limonene-1,2-diol + NAD+ => (1S,4R)-1-hydroxymenth-8-en-2-one + NADH + H+
- Rhea 32383: (1S,2S,4R)-limonene-1,2-diol + NAD(+) = (1S,4R)-1-hydroxylimonen-2-one + NADH + H(+)
- ModelSEED rxn39709 ((1S,2S,4R)-menth-8-ene-1,2-diol:NAD+ 2-oxidoreductase): NAD + Limonene-1,2-diol = NADH + H+ + (1S,4R)-1-Hydroxy-2-oxolimonene
